Caption: Experimental groups and treatments. In the 1st phase of the study, the concentration-dependent group included hippocampal neurons that were incubated with fresh maintenance medium, a fat emulsion, and different concentrations of propofol for 3 h. In the time-dependent group, the hippocampal neurons were incubated with fresh medium, a fat emulsion and propofol (100 µM) for 3, 6, and 9 h, respectively. In the 2nd phase of the study, the hippocampal neurons were incubated with fresh maintenance medium, a fat emulsion, 0.25% DMSO, propofol (100 µM), compound C, AICAR, tenovin-1 and pifithrin-α for different times. Group C, control, fresh maintenance medium; Group F, fat emulsion; Group P1, 1 µM propofol; Group P10, 10 µM propofol; Group P100, 100 µM propofol; Group P3, 100 µM propofol for 3 h; Group P6, 100 µM propofol for 6 h; Group P9, 100 µM propofol for 9 h; Group D, 0.25% dimethyl sulfoxide; Group P, 100 µM propofol for 3 h; Group CC, 10 µM compound C for 1 h; Group PA, 100 µM 5-aminoimidazole-4-carboxamide ribonucleotide for 3 h and 100 µM propofol for 3 h; Group T, 5 µM tenovin-1 for 24 h; Group PP, 10 µM pifithrin-α for 1 h and100 µM propofol for 3 h. DMSO, dimethyl sulfoxide; AICAR, 5-Aminoimidazole-4-carboxamide-1-beta-D-ribofuranoside.
Paper: The propofol-induced mitochondrial damage in fetal rat hippocampal neurons via the AMPK/P53 signaling pathway. Fei Xiao, et al. Ann Transl Med. 2022 Oct;10(20):1106. PMC9652519, F1
Pathway figure: Propofol-induced mitochondrial damage in fetal rat hippocampal neurons via the AMPK/P53 signaling pathway
